Ascorbic Acid (part 8 of 8)
Homo sapiens, Comparative Toxicogenomics Database, MeSH D001205

- Dextran Sulfate inhibits the reaction [[Arsenic Trioxide co-treated with Ascorbic Acid co-treated with Disulfiram] results in increased positive regulation of cell death], in Pancreas, Cell Line, Tumor (PMID 24126434)
- FTH1 promotes the reaction [Iron inhibits the reaction [Ascorbic Acid results in increased positive regulation of cell death]], in PC-3 Cells (PMID 39914626)
- Iron inhibits the reaction [Ascorbic Acid results in increased positive regulation of cell death], in PC-3 Cells (PMID 39914626)
- Mn(III) 5,10,15,20-tetrakis(N-methylpyridinium-2-yl)porphyrin inhibits the reaction [[Arsenic Trioxide co-treated with Ascorbic Acid co-treated with Disulfiram] results in increased positive regulation of cell death], in Pancreas, Cell Line, Tumor (PMID 24126434)
- Oxygen deficiency inhibits the reaction [Ascorbic Acid results in increased positive regulation of cell death], in PC-3 Cells (PMID 39914626)
- Potassium Cyanide inhibits the reaction [[Arsenic Trioxide co-treated with Ascorbic Acid co-treated with Disulfiram] results in increased positive regulation of cell death], in Pancreas, Cell Line, Tumor (PMID 24126434)
- Acetylcysteine inhibits the reaction [Ascorbic Acid promotes the reaction [Eosine I Bluish results in decreased positive regulation of cell population proliferation]], in HL-60 Cells (PMID 24488945)
- Arsenic Trioxide promotes the reaction [Ascorbic Acid results in decreased positive regulation of cell population proliferation], in Bone and Bones, Cell Line, Tumor (PMID 25555879)
- [Ascorbic Acid co-treated with Quartz] results in increased positive regulation of cell population proliferation, in Skin, Fibroblasts, Cells, Cultured (PMID 27381660)
- Ascorbic Acid promotes the reaction [Arsenic Trioxide results in decreased positive regulation of cell population proliferation], in Bone and Bones, Cell Line, Tumor (PMID 25555879)
- Ascorbic Acid promotes the reaction [Eosine I Bluish results in decreased positive regulation of cell population proliferation], in HL-60 Cells (PMID 24488945)
- Ascorbic Acid results in decreased positive regulation of cell population proliferation, in Bone and Bones, Cell Line, Tumor (PMID 25555879)
- CAT protein inhibits the reaction [Ascorbic Acid promotes the reaction [Eosine I Bluish results in decreased positive regulation of cell population proliferation]], in HL-60 Cells (PMID 24488945)
- [TGFB3 protein co-treated with Ascorbic Acid co-treated with Dexamethasone] results in increased positive regulation of chondrocyte differentiation, in Bone Marrow, Mesenchymal Stem Cells, Cells, Cultured (PMID 26526931)
- [Ascorbic Acid co-treated with Quartz] results in increased positive regulation of collagen biosynthetic process, in Skin, Fibroblasts, Cells, Cultured (PMID 27381660)
- Ascorbic Acid inhibits the reaction [Hydrogen Peroxide results in decreased positive regulation of glutathione peroxidase activity], in Human Umbilical Vein Endothelial Cells (PMID 25305479)
- [Inositol co-treated with Folic Acid co-treated with Glutathione co-treated with Selenium co-treated with Ascorbic Acid co-treated with Vitamin E co-treated with Zinc co-treated with Lutein] results in increased positive regulation of glutathione peroxidase activity, in Follicular Fluid (PMID 26545973)
- [[Ascorbic Acid co-treated with Chir 99021 co-treated with XAV939 co-treated with BMP4 protein co-treated with FGF1 protein co-treated with WNT3A protein co-treated with HGF protein] co-treated with [INHBA protein binds to INHBA protein]] results in increased positive regulation of hepatocyte differentiation, in Induced Pluripotent Stem Cells (PMID 34480604)
- [Ascorbic Acid co-treated with Lycopene co-treated with alpha-Tocopherol] inhibits the reaction [TNF protein results in increased positive regulation of interleukin-8 production], in Human Umbilical Vein Endothelial Cells, Cells, Cultured (PMID 25551565)
- Ascorbic Acid inhibits the reaction [TNF protein results in increased positive regulation of interleukin-8 production], in Human Umbilical Vein Endothelial Cells, Cells, Cultured (PMID 25551565)
- [Ascorbic Acid co-treated with Eosine I Bluish] results in increased positive regulation of JNK cascade, in HL-60 Cells (PMID 24488945)
- CAT protein inhibits the reaction [[Ascorbic Acid co-treated with Eosine I Bluish] results in increased positive regulation of JNK cascade], in HL-60 Cells (PMID 24488945)
- Ascorbic Acid inhibits the reaction [Oleanolic Acid results in increased positive regulation of lysosomal membrane permeability], in Pancreas, Cell Line, Tumor (PMID 22678527)
- Ascorbic Acid inhibits the reaction [[Oleanolic Acid results in increased positive regulation of lysosomal membrane permeability] which affects the localization of CTSB protein], in Pancreas, Cell Line, Tumor (PMID 22678527)
- [Inositol co-treated with Folic Acid co-treated with Glutathione co-treated with Selenium co-treated with Ascorbic Acid co-treated with Vitamin E co-treated with Zinc co-treated with Lutein] results in increased positive regulation of meiotic cell cycle process involved in oocyte maturation, in Ovary (PMID 26545973)
- Ascorbic Acid inhibits the reaction [Oleanolic Acid results in increased positive regulation of mitochondrial depolarization], in Pancreas, Cell Line, Tumor (PMID 22678527)
- [Arsenic Trioxide co-treated with Ascorbic Acid co-treated with Disulfiram] results in decreased positive regulation of mitochondrial membrane potential, in Pancreas, Cell Line, Tumor (PMID 24126434)
- [Ascorbic Acid co-treated with Lycopene co-treated with alpha-Tocopherol] inhibits the reaction [TNF protein results in increased positive regulation of monocyte chemotaxis], in Human Umbilical Vein Endothelial Cells, Cells, Cultured (PMID 25551565)
- Ascorbic Acid inhibits the reaction [TNF protein results in increased positive regulation of monocyte chemotaxis], in Human Umbilical Vein Endothelial Cells, Cells, Cultured (PMID 25551565)
- [Arsenic Trioxide co-treated with Ascorbic Acid co-treated with Disulfiram] results in increased positive regulation of necrotic cell death, in Pancreas, Cell Line, Tumor (PMID 24126434)
- [Ascorbic Acid co-treated with ferrous sulfate] results in increased positive regulation of NF-kappaB transcription factor activity, in Skin, Cell Line (PMID 17879260)
- [Hyaluronic Acid co-treated with Chondroitin Sulfates] inhibits the reaction [[Ascorbic Acid co-treated with ferrous sulfate] results in increased positive regulation of NF-kappaB transcription factor activity], in Skin, Cell Line (PMID 17879260)
- [Ascorbic Acid co-treated with Quartz] results in increased positive regulation of NIK/NF-kappaB signaling, in Skin, Fibroblasts, Cells, Cultured (PMID 27381660)
- [Ascorbic Acid co-treated with beta-glycerophosphoric acid co-treated with Dexamethasone] results in increased positive regulation of osteoblast differentiation, in Adipose Tissue, Mesenchymal Stem Cells, Cells, Cultured (PMID 26424790)
- [Dexamethasone co-treated with beta-glycerophosphoric acid co-treated with Ascorbic Acid] results in increased positive regulation of osteoblast differentiation, in Mesenchymal Stem Cells, Cells, Cultured (PMID 30382123)
- Ascorbic Acid results in increased positive regulation of oxygen metabolic process, in Bone and Bones, Cell Line, Tumor (PMID 23675469)
- Ascorbic Acid results in increased positive regulation of oxygen metabolic process, in MCF-7 Cells (PMID 23675469)
- [Ascorbic Acid co-treated with Eosine I Bluish] results in increased positive regulation of p38MAPK cascade, in HL-60 Cells (PMID 24488945)
- CAT protein inhibits the reaction [[Ascorbic Acid co-treated with Eosine I Bluish] results in increased positive regulation of p38MAPK cascade], in HL-60 Cells (PMID 24488945)
- [Ascorbic Acid co-treated with Quartz] results in increased positive regulation of reactive oxygen species biosynthetic process, in Skin, Fibroblasts, Cells, Cultured (PMID 27381660)
- [Ascorbic Acid co-treated with Quartz] results in increased positive regulation of reactive oxygen species biosynthetic process, in Endothelial Cells, Cell Line (PMID 27381660)
- Ascorbic Acid inhibits the reaction [4-phenylenediamine results in increased positive regulation of reactive oxygen species biosynthetic process], in Liver, Cell Line (PMID 23172806)
- Ascorbic Acid inhibits the reaction [Hydrogen Peroxide results in increased positive regulation of reactive oxygen species biosynthetic process], in Human Umbilical Vein Endothelial Cells (PMID 25305479)
- Ascorbic Acid inhibits the reaction [sodium arsenite results in increased positive regulation of reactive oxygen species biosynthetic process], in Bronchi, Epithelial Cells, Cell Line, Transformed (PMID 33388378)
- Ascorbic Acid inhibits the reaction [sodium arsenite results in increased positive regulation of reactive oxygen species biosynthetic process], in U937 Cells (PMID 28703385)
- Ascorbic Acid promotes the reaction [tert-Butylhydroperoxide results in increased positive regulation of reactive oxygen species biosynthetic process], in Caco-2 Cells (PMID 30597948)
- Ascorbic Acid promotes the reaction [[tert-Butylhydroperoxide results in increased positive regulation of reactive oxygen species biosynthetic process] which results in increased abundance of Hydroxyl Radical], in Caco-2 Cells (PMID 30597948)
- Ascorbic Acid results in decreased positive regulation of reactive oxygen species biosynthetic process, in Human Umbilical Vein Endothelial Cells (PMID 24026617)
- Ascorbic Acid results in decreased positive regulation of reactive oxygen species biosynthetic process, in HeLa Cells (PMID 24026617)
- Ascorbic Acid results in increased positive regulation of reactive oxygen species metabolic process, in Pancreas, Cell Line, Tumor (PMID 22678527)
- [Ascorbic Acid results in increased positive regulation of reactive oxygen species metabolic process] which results in decreased abundance of Reactive Oxygen Species, in Pancreas, Cell Line, Tumor (PMID 22678527)
- Ascorbic Acid inhibits the reaction [Oleanolic Acid results in increased positive regulation of release of cytochrome c from mitochondria], in Pancreas, Cell Line, Tumor (PMID 22678527)
- 4,4'-Diisothiocyanostilbene-2,2'-Disulfonic Acid inhibits the reaction [[Arsenic Trioxide co-treated with Ascorbic Acid co-treated with Disulfiram] results in increased positive regulation of superoxide anion generation], in Pancreas, Cell Line, Tumor (PMID 24126434)
- Acetylcysteine inhibits the reaction [[Arsenic Trioxide co-treated with Ascorbic Acid co-treated with Disulfiram] results in increased positive regulation of superoxide anion generation], in Pancreas, Cell Line, Tumor (PMID 24126434)
- [Arsenic Trioxide co-treated with Ascorbic Acid co-treated with Disulfiram] results in increased positive regulation of superoxide anion generation, in Pancreas, Cell Line, Tumor (PMID 24126434)
- [Arsenic Trioxide co-treated with Ascorbic Acid] results in increased positive regulation of superoxide anion generation, in Pancreas, Cell Line, Tumor (PMID 24126434)
- Dextran Sulfate inhibits the reaction [[Arsenic Trioxide co-treated with Ascorbic Acid co-treated with Disulfiram] results in increased positive regulation of superoxide anion generation], in Pancreas, Cell Line, Tumor (PMID 24126434)
- Disulfiram promotes the reaction [[Arsenic Trioxide co-treated with Ascorbic Acid] results in increased positive regulation of superoxide anion generation], in Pancreas, Cell Line, Tumor (PMID 24126434)
- Mn(III) 5,10,15,20-tetrakis(N-methylpyridinium-2-yl)porphyrin inhibits the reaction [[Arsenic Trioxide co-treated with Ascorbic Acid co-treated with Disulfiram] results in increased positive regulation of superoxide anion generation], in Pancreas, Cell Line, Tumor (PMID 24126434)
- Potassium Cyanide inhibits the reaction [[Arsenic Trioxide co-treated with Ascorbic Acid co-treated with Disulfiram] results in increased positive regulation of superoxide anion generation], in Pancreas, Cell Line, Tumor (PMID 24126434)
- VDAC1 protein promotes the reaction [[Arsenic Trioxide co-treated with Ascorbic Acid co-treated with Disulfiram] results in increased positive regulation of superoxide anion generation], in Pancreas, Cell Line, Tumor (PMID 24126434)
- Ascorbic Acid inhibits the reaction [Hydrogen Peroxide results in decreased positive regulation of superoxide dismutase activity], in Human Umbilical Vein Endothelial Cells (PMID 25305479)
- [Acetylcysteine co-treated with Ascorbic Acid] promotes the reaction [[Vehicle Emissions results in increased abundance of Particulate Matter] which results in increased positive regulation of vasoconstriction], in Brachial Artery (PMID 26599707)
- Ascorbic Acid inhibits the reaction [[Hydrogen Peroxide affects prostaglandin metabolic process] which results in increased abundance of 8-epi-prostaglandin F2alpha], in Fibroblasts, Cells, Cultured (PMID 28285367)
- Ascorbic Acid inhibits the reaction [sodium arsenite results in decreased protein localization to mitochondrion], in U937 Cells, Mitochondria (PMID 25809564)
- Ascorbic Acid inhibits the reaction [[sodium arsenite results in decreased protein localization to mitochondrion] which affects the localization of CYCS protein], in U937 Cells, Mitochondria (PMID 25809564)
- Ascorbic Acid inhibits the reaction [[sodium arsenite results in decreased protein localization to mitochondrion] which affects the localization of DIABLO protein], in U937 Cells, Mitochondria (PMID 25809564)
- Acetylcysteine inhibits the reaction [[Iron co-treated with Ascorbic Acid] results in increased protein oxidation], in Lung, Epithelial Cells, Cell Line, Tumor (PMID 26381084)
- Ascorbic Acid inhibits the reaction [[Hydrogen Peroxide results in increased protein oxidation] which results in increased abundance of dityrosine], in Fibroblasts, Cells, Cultured (PMID 28285367)
- Ascorbic Acid promotes the reaction [Quercetin inhibits the reaction [tert-Butylhydroperoxide results in increased protein oxidation]], in Erythrocytes (PMID 12818473)
- Ascorbic Acid promotes the reaction [Rutin inhibits the reaction [tert-Butylhydroperoxide results in increased protein oxidation]], in Erythrocytes (PMID 12818473)
- [Iron co-treated with Ascorbic Acid] results in increased protein oxidation, in Lung, Epithelial Cells, Cell Line, Tumor (PMID 26381084)
- Arsenic Trioxide promotes the reaction [[Ascorbic Acid affects pyruvate metabolic process] which results in decreased abundance of Pyruvic Acid], in Bone and Bones, Cell Line, Tumor (PMID 38160894)
- [Arsenic Trioxide results in increased susceptibility to Ascorbic Acid] which affects pyruvate metabolic process, in Bone and Bones, Cell Line, Tumor (PMID 38160894)
- [[Arsenic Trioxide results in increased susceptibility to Ascorbic Acid] which affects pyruvate metabolic process] which results in decreased abundance of Pyruvic Acid, in Bone and Bones, Cell Line, Tumor (PMID 38160894)
- Ascorbic Acid affects pyruvate metabolic process, in Bone and Bones, Cell Line, Tumor (PMID 38160894)
- [Ascorbic Acid affects pyruvate metabolic process] which results in decreased abundance of Pyruvic Acid, in Bone and Bones, Cell Line, Tumor (PMID 38160894)
- Ascorbic Acid promotes the reaction [[Arsenic Trioxide affects pyruvate metabolic process] which results in decreased abundance of Pyruvic Acid], in Bone and Bones, Cell Line, Tumor (PMID 38160894)
- [Ascorbic Acid results in increased susceptibility to Arsenic Trioxide] which affects pyruvate metabolic process, in Bone and Bones, Cell Line, Tumor (PMID 38160894)
- [[Ascorbic Acid results in increased susceptibility to Arsenic Trioxide] which affects pyruvate metabolic process] which results in decreased abundance of Pyruvic Acid, in Bone and Bones, Cell Line, Tumor (PMID 38160894)
- Acetylcysteine inhibits the reaction [[juglone co-treated with Ascorbic Acid] results in increased reactive oxygen species biosynthetic process], in Thyroid Gland, Cell Line, Tumor (PMID 29992683)
- Ascorbic Acid affects the reaction [dibutylnitrosamine results in increased reactive oxygen species biosynthetic process], in HL-60 Cells (PMID 19301245)
- [Ascorbic Acid co-treated with alpha-Tocopherol co-treated with ferulic acid] inhibits the reaction [[Ozone co-treated with Oxygen] results in decreased reactive oxygen species biosynthetic process], in Keratinocytes (PMID 26270818)
- Ascorbic Acid inhibits the reaction [epoxomicin results in increased reactive oxygen species biosynthetic process], in Neurons, Cell Line, Tumor (PMID 27345029)
- Ascorbic Acid inhibits the reaction [[lead acetate results in increased abundance of Lead] which results in increased reactive oxygen species biosynthetic process], in Hep G2 Cells (PMID 31610155)
- Ascorbic Acid inhibits the reaction [N-nitrosopiperidine results in increased reactive oxygen species biosynthetic process], in HL-60 Cells (PMID 19301245)
- Ascorbic Acid inhibits the reaction [N-nitrosopiperidine results in increased reactive oxygen species biosynthetic process], in Hep G2 Cells (PMID 19301245)
- Ascorbic Acid inhibits the reaction [plumbagin results in increased reactive oxygen species biosynthetic process], in Breast, Cell Line, Tumor (PMID 31276663)
- Ascorbic Acid inhibits the reaction [sodium arsenite results in increased reactive oxygen species biosynthetic process], in U937 Cells (PMID 31647942)
- [juglone co-treated with Ascorbic Acid] results in increased reactive oxygen species biosynthetic process, in Thyroid Gland, Cell Line, Tumor (PMID 29992683)
- [Ascorbic Acid co-treated with Antimycin A] affects reactive oxygen species metabolic process, in HeLa Cells (PMID 24732427)
- [[Ascorbic Acid co-treated with Antimycin A] affects reactive oxygen species metabolic process] which results in decreased abundance of Reactive Oxygen Species, in HeLa Cells (PMID 24732427)
- [Ascorbic Acid co-treated with Rotenone] affects reactive oxygen species metabolic process, in HeLa Cells (PMID 24732427)
- [[Ascorbic Acid co-treated with Rotenone] affects reactive oxygen species metabolic process] which results in decreased abundance of Reactive Oxygen Species, in HeLa Cells (PMID 24732427)
- Ascorbic Acid inhibits the reaction [[2,3,5-trichloro-6-phenyl-(1,4)benzoquinone affects reactive oxygen species metabolic process] which results in increased abundance of Reactive Oxygen Species], in Human Umbilical Vein Endothelial Cells (PMID 35349355)
- Ascorbic Acid inhibits the reaction [[[Antimycin A co-treated with chromium hexavalent ion] affects reactive oxygen species metabolic process] which results in increased abundance of Reactive Oxygen Species], in HeLa Cells (PMID 24732427)
- Ascorbic Acid inhibits the reaction [[chromium hexavalent ion affects reactive oxygen species metabolic process] which results in increased abundance of Reactive Oxygen Species], in HeLa Cells (PMID 24732427)
- Ascorbic Acid inhibits the reaction [Ethanol affects reactive oxygen species metabolic process], in U937 Cells (PMID 22530035)
- Ascorbic Acid inhibits the reaction [[Hydrogen Peroxide affects reactive oxygen species metabolic process] which results in increased abundance of Reactive Oxygen Species], in Fibroblasts, Cells, Cultured (PMID 28285367)
- Ascorbic Acid inhibits the reaction [[Hydrogen Peroxide affects reactive oxygen species metabolic process] which results in increased abundance of Reactive Oxygen Species], in A549 Cells, Intracellular Space (PMID 35478211)
- Ascorbic Acid inhibits the reaction [[Hydrogen Peroxide affects reactive oxygen species metabolic process] which results in increased abundance of Reactive Oxygen Species], in Blood, Cell Line, Tumor (PMID 38042493)
- Ascorbic Acid inhibits the reaction [[hydroxyethyl methacrylate affects reactive oxygen species metabolic process] which results in increased abundance of Reactive Oxygen Species], in Odontoblasts, Cell Line, Intracellular Space (PMID 33248029)
- Ascorbic Acid inhibits the reaction [[Paraquat affects reactive oxygen species metabolic process] which results in increased abundance of Reactive Oxygen Species], in A549 Cells (PMID 33592258)
- Ascorbic Acid inhibits the reaction [[[Rotenone co-treated with chromium hexavalent ion] affects reactive oxygen species metabolic process] which results in increased abundance of Reactive Oxygen Species], in HeLa Cells (PMID 24732427)
- Ascorbic Acid inhibits the reaction [Silver analog results in increased reactive oxygen species metabolic process], in Umbilicus, Endothelial Cells, Cell Line, Tumor (PMID 24463055)
- Ascorbic Acid inhibits the reaction [[triethylene glycol dimethacrylate affects reactive oxygen species metabolic process] which results in increased abundance of Reactive Oxygen Species], in Odontoblasts, Cell Line, Intracellular Space (PMID 33248029)
- Ascorbic Acid inhibits the reaction [[tubocapsenolide A affects reactive oxygen species metabolic process] which results in increased abundance of Reactive Oxygen Species], in Breast, Cell Line, Tumor, Intracellular Space (PMID 18442981)
- Ascorbic Acid inhibits the reaction [[Valproic Acid affects reactive oxygen species metabolic process] which results in increased abundance of Reactive Oxygen Species], in Hepatocytes, Cell Line (PMID 33007364)
- Acetylcysteine inhibits the reaction [[Arsenic Trioxide co-treated with Ascorbic Acid co-treated with Disulfiram] results in increased regulation of ATP metabolic process], in Pancreas, Cell Line, Tumor (PMID 24126434)
- Acetylcysteine inhibits the reaction [[[Arsenic Trioxide co-treated with Ascorbic Acid co-treated with Disulfiram] results in increased regulation of ATP metabolic process] which results in decreased abundance of Adenosine Triphosphate], in Pancreas, Cell Line, Tumor (PMID 24126434)
- [Arsenic Trioxide co-treated with Ascorbic Acid co-treated with Disulfiram] results in increased regulation of ATP metabolic process, in Pancreas, Cell Line, Tumor (PMID 24126434)
- [[Arsenic Trioxide co-treated with Ascorbic Acid co-treated with Disulfiram] results in increased regulation of ATP metabolic process] which results in decreased abundance of Adenosine Triphosphate, in Pancreas, Cell Line, Tumor (PMID 24126434)
- Ascorbic Acid inhibits the reaction [Smoke analog affects regulation of calcium ion transport], in Endothelial Cells, Cell Line (PMID 25758670)
- Ascorbic Acid inhibits the reaction [4-phenylenediamine results in increased regulation of cell cycle], in Liver, Cell Line (PMID 23172806)
- Ascorbic Acid inhibits the reaction [Paraquat affects regulation of mitochondrial membrane potential], in A549 Cells, Mitochondria (PMID 33592258)
- Ascorbic Acid deficiency affects the reaction [[GSTM1 gene SNP results in increased susceptibility to Ozone] which affects respiratory system process], in Lung (PMID 23379631)
- Ascorbic Acid inhibits the reaction [Ethanol affects response to oxidative stress], in U937 Cells (PMID 22530035)
- Ascorbic Acid promotes the reaction [Thalidomide analog results in increased response to oxidative stress], in Neuroglia, Cell Line, Tumor (PMID 20525221)
- Ascorbic Acid inhibits the reaction [Hydrogen Peroxide affects superoxide anion generation], in Fibroblasts, Cells, Cultured (PMID 28285367)
- Ascorbic Acid inhibits the reaction [[Paraquat affects superoxide anion generation] which results in increased abundance of Superoxides], in A549 Cells (PMID 33592258)
- [Ascorbic Acid co-treated with ferrous sulfate] results in decreased superoxide dismutase activity, in Skin, Cell Line (PMID 17879260)
- Ascorbic Acid inhibits the reaction [Paraquat results in decreased superoxide dismutase activity], in A549 Cells (PMID 33592258)
- Butylated Hydroxytoluene inhibits the reaction [[Ascorbic Acid co-treated with ferrous sulfate] results in decreased superoxide dismutase activity], in Skin, Cell Line (PMID 17879260)
- [Hyaluronic Acid co-treated with Chondroitin Sulfates] inhibits the reaction [[Ascorbic Acid co-treated with ferrous sulfate] results in decreased superoxide dismutase activity], in Skin, Cell Line (PMID 17879260)
- [juglone co-treated with Ascorbic Acid] results in decreased superoxide dismutase activity, in Thyroid Gland, Cell Line, Tumor (PMID 29992683)
- Ascorbic Acid results in increased tetrahydrobiopterin biosynthetic process, in Human Umbilical Vein Endothelial Cells (PMID 11243424)
- Ascorbic Acid inhibits the reaction [tin protoporphyrin IX results in increased transepithelial chloride transport], in Caco-2 Cells (PMID 17215323)
- Ascorbic Acid inhibits the reaction [[Valproic Acid affects triglyceride metabolic process] which results in increased abundance of Triglycerides], in Hepatocytes, Cell Line (PMID 33007364)
- Ascorbic Acid inhibits the reaction [[Hydrogen Peroxide affects vitamin A metabolic process] which results in decreased abundance of Vitamin A], in Fibroblasts, Cells, Cultured (PMID 28285367)
- Arsenic Trioxide promotes the reaction [Ascorbic Acid results in decreased wound healing, spreading of cells], in Bone and Bones, Cell Line, Tumor (PMID 38160894)
- [Arsenic Trioxide results in increased susceptibility to Ascorbic Acid] which results in decreased wound healing, spreading of cells, in Bone and Bones, Cell Line, Tumor (PMID 38160894)
- Ascorbic Acid promotes the reaction [Arsenic Trioxide results in decreased wound healing, spreading of cells], in Bone and Bones, Cell Line, Tumor (PMID 38160894)
- Ascorbic Acid results in decreased wound healing, spreading of cells, in Bone and Bones, Cell Line, Tumor (PMID 38160894)
- [Ascorbic Acid results in increased susceptibility to Arsenic Trioxide] which results in decreased wound healing, spreading of cells, in Bone and Bones, Cell Line, Tumor (PMID 38160894)
- [juglone co-treated with Ascorbic Acid] results in decreased wound healing, spreading of cells, in Thyroid Gland, Cell Line, Tumor (PMID 29992683)
- Ascorbic Acid results in decreased xenobiotic catabolic process, in Keratinocytes, Cell Line (PMID 19138980)
- [Ascorbic Acid results in decreased xenobiotic catabolic process] which results in decreased abundance of Quercetin metabolite, in Keratinocytes, Cell Line (PMID 19138980)
- [Ascorbic Acid results in decreased xenobiotic catabolic process] which results in decreased oxidation of and results in increased stability of Quercetin, in Keratinocytes, Cell Line (PMID 19138980)
